Caption: Proposed biosynthetic pathway for furaquinocin. With initiation by the diazotization of 3 through Fur5, furaquinocin is biosynthesized in the reduced hydroquinone form via N2 gas emission and subsequent modification reactions. The equilibrium between 5 and 6 is biased toward 6 because of the introduction of an electron-withdrawing diazo group into 3, thereby allowing the subsequent nonenzymatic diazo group elimination in 6 to proceed. The diazo group in 6 is removed as nitrogen gas by the action of NADPH to facilitate the reaction. See the text for details on the other reaction steps
Paper: Biosynthesis of the tetrahydroxynaphthalene-derived meroterpenoid furaquinocin via reductive deamination and intramolecular hydroalkoxylation of an alkene†. Tomohiro Noguchi, et al. Chem Sci. 2025 Mar 31;16(18). PMC11969235, F2
Pathway figure: Biosynthesis of the tetrahydroxynaphthalene-derived meroterpenoid furaquinocin via reductive deamination and intramolecular hydroalkoxylation of an alkene†
